Reaction: Inosine + Arsenate <-> Hypoxanthine + alpha-D-Ribose 1-arsenate (SABIO-RK)
MetaNetX Reaction: MNXR131590

Bos taurus: purine-nucleoside phosphorylase (EC 2.4.2.1), PNP (P55859). Source: Purine nucleoside phosphorylase from bovine liver (PMID 122568).
  - Inosine + Arsenate => Hypoxanthine + alpha-D-Ribose 1-arsenate; tissue liver; rate law Substrate activation; pH 7.5, 25 °C; Km(Arsenate) 0.0002 to 0.001 M, concentration(Arsenate) 0.0001 to 0.0025 M, concentration(Inosine) 0.001 M
  - Inosine + Arsenate => alpha-D-Ribose 1-arsenate + Hypoxanthine; tissue spleen; rate law Substrate activation; pH 7.5, 25 °C; concentration(Inosine) 0.001 M, concentration(Arsenate) 0.0001 to 0.0025 M, Km(Arsenate) 0.00011 to 0.00029 M
Escherichia coli: purine-nucleoside phosphorylase (EC 2.4.2.1).
  - Arsenate + Inosine => Hypoxanthine + alpha-D-Ribose 1-arsenate; rate law Michaelis-Menten; pH 7.1, 37 °C; concentration(unknown compound) 5e-08 to 1.667e-07 katal l^-1, concentration(Arsenate) 0.0005 to 0.002 M, Vmax 0.00025 mol s^-1 g^-1, concentration(Inosine) 0.002 M, Km(Arsenate) 0.0008 M
Homo sapiens: purine-nucleoside phosphorylase (EC 2.4.2.1), PNP (P00491). Source: Purine nucleoside phosphorylase from human erythroyctes. II. Kinetic analysis and substrate-binding studies (PMID 5651329).
  - Arsenate + Inosine => alpha-D-Ribose 1-arsenate + Hypoxanthine; tissue erythrocyte; rate law Ordered Bi Bi; pH 7.5, 22 °C; Kd(Inosine) 0.00012 M, Km(Inosine) 0.00025 M, concentration(Arsenate) 0.00025 to 0.005 M, Km(Arsenate) 0.00057 M, concentration(Inosine) 0.000125 to 0.002 M
  - Inosine + Arsenate => Hypoxanthine + alpha-D-Ribose 1-arsenate; tissue erythrocyte; rate law Ordered Bi Bi; pH 7.5, 22 °C; Km(Arsenate) 0.0004 M, concentration(Inosine) 5e-05 to 0.0005 M, concentration(Arsenate) 0.0002 to 0.01 M, Km(Inosine) 0.00011 M
Salmonella typhimurium: purine-nucleoside phosphorylase (EC 2.4.2.1).
  - Inosine + Arsenate => alpha-D-Ribose 1-arsenate + Hypoxanthine; rate law Michaelis-Menten; pH 7.1, 37 °C; concentration(Inosine) 0.002 M, concentration(unknown compound) 5e-08 to 1.667e-07 katal l^-1, Vmax 0.001433 mol s^-1 g^-1, Km(Arsenate) 0.00063 M, concentration(Arsenate) 0.0005 to 0.002 M